Regulon: SAM_alpha regulon
Species: Roseovarius nubinhibens ISM
Database: RegPrecise 3
Biological process: Methionine biosynthesis
Effector: S-adenosylmethionine
Regulator family: RF00521
Regulog: SAM_alpha - Rhodobacterales
Regulator type: RNA regulatory element
Size: 1 genes in 1 operons
Method: comparative genomics reconstruction; positions are relative to the first gene's start codon

Regulated operons:
Operon metY
  Element: ATCCACATCGTGGCG... at -133 (score 51.4)
  metY (ISM_06080): O-succinylhomoserine sulfhydrylase (EC 2.5.1.48) / O-acetylhomoserine sulfhydrylase (EC 2.5.1.49)
